References for The Secretory Carrier-Associated Membrane Protein (SCAMP) Family (TC 8.A.103)

Castle, A. and D. Castle. (2005). Ubiquitously expressed secretory carrier membrane proteins (SCAMPs) 1-4 mark different pathways and exhibit limited constitutive trafficking to and from the cell surface. J Cell Sci 118: 3769-3780.
Fernández-Chacón, R. and T.C. Südhof. (2000). Novel SCAMPs lacking NPF repeats: ubiquitous and synaptic vesicle-specific forms implicate SCAMPs in multiple membrane-trafficking functions. J. Neurosci. 20: 7941-7950.
Fjorback, A.W., H.K. Müller, J. Haase, M.K. Raarup, and O. Wiborg. (2011). Modulation of the dopamine transporter by interaction with Secretory Carrier Membrane Protein 2. Biochem. Biophys. Res. Commun. 406: 165-170.
Lin, P.J., W.P. Williams, Y. Luu, R.S. Molday, J. Orlowski, and M. Numata. (2005). Secretory carrier membrane proteins interact and regulate trafficking of the organellar (Na+,K+)/H+ exchanger NHE7. J Cell Sci 118: 1885-1897.
Liu, L., H. Liao, A. Castle, J. Zhang, J. Casanova, G. Szabo, and D. Castle. (2005). SCAMP2 interacts with Arf6 and phospholipase D1 and links their function to exocytotic fusion pore formation in PC12 cells. Mol. Biol. Cell 16: 4463-4472.
Liu, L., Z. Guo, Q. Tieu, A. Castle, and D. Castle. (2002). Role of secretory carrier membrane protein SCAMP2 in granule exocytosis. Mol. Biol. Cell 13: 4266-4278.
Müller, H.K., O. Wiborg, and J. Haase. (2006). Subcellular redistribution of the serotonin transporter by secretory carrier membrane protein 2. J. Biol. Chem. 281: 28901-28909.
Obudulu, O., N. Mähler, T. Skotare, J. Bygdell, I.N. Abreu, M. Ahnlund, M. Latha Gandla, A. Petterle, T. Moritz, T.R. Hvidsten, L.J. Jönsson, G. Wingsle, J. Trygg, and H. Tuominen. (2018). A multi-omics approach reveals function of Secretory Carrier-Associated Membrane Proteins in wood formation of Populus trees. BMC Genomics 19: 11.
Singleton, D.R., T.T. Wu, and J.D. Castle. (1997). Three mammalian SCAMPs (secretory carrier membrane proteins) are highly related products of distinct genes having similar subcellular distributions. J Cell Sci 110(Pt17): 2099-2107.